Organisms with evidence: Arabidopsis thaliana, Petunia x hybrida, Rhodopseudomonas palustris CGA009, Hypericum calycinum, Lithospermum erythrorhizon, Sphingomonas sp. SYK6, Petroselinum crispum, Trifolium pratense, Nicotiana tabacum, Coffea canephora
Source: MetaCyc

Steps:
1. 4-coumarate + coenzyme A + ATP => (E)-4-coumaroyl-CoA + AMP + diphosphate (EC 6.2.1.12)
   enzyme: 4-coumarate coenzyme A ligase [Arabidopsis thaliana], encoded by 4CL2 (At3g21240), 4CL1 (At1g51680), 4CL3 (At1g65060), 4CL5
   enzyme: 4-coumarate:CoA ligase [Petunia x hybrida], encoded by CNL (I3PB36); located in peroxisome
   enzyme: 4-coumarate-CoA ligase [Rhodopseudomonas palustris], encoded by couB (Q6N8W6); cofactors: Mg2+
   enzyme: 4-coumarate:CoA ligase [Hypericum calycinum], encoded by CNL (J9ZU73); activated by Mg2+, K+; located in peroxisome
   enzyme: 4-coumarate coenzyme A ligase [Lithospermum erythrorhizon], encoded by LE4CL-1 (Q42879); activated by Mg2+ (allosteric); located in cytosol
   enzyme: 4-coumaroyl-CoA synthetase [Sphingomonas sp. SYK6], encoded by ferA (Q8RR27)
   enzyme: 4-coumarate coenzyme A ligase, gene not recorded
   enzyme: 4-coumarate--CoA ligase [Petroselinum crispum], encoded by 4CL2 (P14913); cofactors: Mg2+
   enzyme: 4-coumarate coenzyme A ligase, gene not recorded; cofactors: Mg2+
2. (E)-4-coumaroyl-CoA + shikimate => trans-5-O-(4-coumaroyl)shikimate + coenzyme A (EC 2.3.1.133)
   enzyme: shikimate O-hydroxycinnamoyltransferase [Trifolium pratense], encoded by HCT1a (B6D7P1)
   enzyme: 4-coumaroyl-CoA:shikimate O-(hydroxycinnamoyl)transferase [Nicotiana tabacum], encoded by HCT (Q8GSM7)
   enzyme: shikimate O-hydroxycinnamoyl transferase [Trifolium pratense], encoded by HCT1b (B6DQK4)
   enzyme: 4-coumaroyl-CoA:shikimate O-(hydroxycinnamoyl)transferase [Coffea canephora], encoded by HCT (A4ZKI0)
   enzyme: 4-coumaroyl-CoA:shikimate O-(hydroxycinnamoyl)transferase, gene not recorded (protein hydroxycinnamoyl-CoA: shikimate/quinate hydroxycinnamoyltransferase)
   enzyme: 4-coumaroyl-CoA:shikimate O-(hydroxycinnamoyl)transferase [Arabidopsis thaliana], encoded by At5g48930
3. trans-5-O-(4-coumaroyl)shikimate + a reduced [NADPH-hemoprotein reductase] + oxygen => 5-O-caffeoylshikimate + an oxidized [NADPH-hemoprotein reductase] + H2O (EC 1.14.14.96)
   enzyme: 4-coumaroylshikimate,NADPH:oxygen oxidoreductase (3-hydroxylating) [Arabidopsis thaliana], encoded by CYP98A3 (At2g40890); located in endoplasmic reticulum
   enzyme: p-coumaroyl ester 3'-hydroxylase [Coffea canephora], encoded by CYP98A36 (Q2Q094)
   enzyme: 5-O-(4-coumaroyl)-D-quinate/shikimate 3'-hydroxylase, gene not recorded
   enzyme: p-coumaroyl ester3'-hydroxylase [Coffea canephora], encoded by CYP98A35 (Q2Q093)
4. 5-O-caffeoylshikimate + coenzyme A => (E)-caffeoyl-CoA + shikimate (EC 2.3.1.-)
   enzyme: caffeoyl-CoA:shikimate O-(hydroxycinnamoyl)transferase, gene not recorded (protein hydroxycinnamoyl-CoA: shikimate/quinate hydroxycinnamoyltransferase)
   enzyme: caffeoyl-CoA:shikimate O-(hydroxycinnamoyl)transferase [Nicotiana tabacum], encoded by HCT (Q8GSM7)
   enzyme: caffeoyl-CoA:shikimate O-(hydroxycinnamoyl)transferase [Coffea canephora], encoded by HCT (A4ZKI0)
   enzyme: caffeoyl-CoA:shikimate O-(hydroxycinnamoyl)transferase [Arabidopsis thaliana], encoded by At5g48930
5. (E)-caffeoyl-CoA + (S)-malate => phaselate + coenzyme A
   enzyme: malate O-hydroxycinnamoyl transferase [Trifolium pratense], encoded by HCT2 (B6D7P2)

Genes (16): 4CL2, CNL, couB, 4CL1, LE4CL-1, ferA, 4CL3, 4CL5, HCT1a, HCT, HCT1b, At5g48930, CYP98A3, CYP98A36, CYP98A35, HCT2

This is the pathway phaselate biosynthesis

Identifier: PWY-6320
Synonyms: o-diphenol biosynthesis
Pathway class: Aromatic Compound Biosynthesis
Expected taxonomic range: Fabaceae
Expected taxonomic range: Fabaceae
